Transport systems of one family in the Transporter Classification Database (Holins).

Gene Transfer Agent (GTA) holin of 164 aas with 3 TMSs in a 1 + 2 TMS arrangement. Involved in GTA release from cells in stationary phase (Westbye et al. 2013).
Example: GTA holin of Rhodobacter capsulatus [Proteobacteria]
Protein: RCAP_RS02805 (D5ANG7) - Uncharacterized protein - Rhodobacter capsulatus (strain ATCC BAA-309 / NBRC 16581 / SB1003) - 3 TMS

Putative holin of 195 aas
Example: Putative holin of Rhodospirillum photometricum [Proteobacteria]
Protein: H6SIV8 - Uncharacterized protein - Rhodospirillum photometricum DSM 122 - 2 TMS

Putative holin of 186 aas
Example: Holin homologue of Saccharophagus degradans [Proteobacteria]
Protein: SDE_RS21655 (Q21E41) - Putative uncharacterized protein - Saccharophagus degradans (strain 2-40 / ATCC 43961 / DSM 17024) - 1 TMS

Putative holin of 181 aas of the DUF3154 family.
Example: Putative holin of Rubelimicrobium thermophilum [Proteobacteria]
Protein: S9R2U3 - Uncharacterized protein - Rubellimicrobium thermophilum DSM 16684 - 2 TMS

Putative holin of 177 aas and 2 TMSs.
Example: Putative holin of Rhodospirillum photometricum [Proteobacteria]
Protein: H6SNZ7 - Uncharacterized protein - Rhodospirillum photometricum DSM 122 - 2 TMS

Putative holin of 134 aas and 2 TMSs.
Example: Putative holin of Desulfovibrio desulfuricans [Proteobacteria]
Protein: F0JHQ3 - Uncharacterized protein - Desulfovibrio desulfuricans ND132 - 2 TMS

Putative holin of 136 aas and 2 TMSs.
Example: Putative holin of Vibrio splendidus [Proteobacteria]
Protein: A3UWI5 - Uncharacterized protein - Vibrio splendidus 12B01 - 2 TMS

Putative holin of 113 aas and 2 TMSs
Example: Putative holin of Puniceispirillum marinum [Proteobacteria]
Protein: D5BQB0 - Uncharacterized protein - Puniceispirillum marinum (strain IMCC1322)

Putative holin of 150 aas and 2 TMSs
Example: Putative holin of Pseudoalteromonas tunicata [Proteobacteria]
Protein: A4C8S5 - Uncharacterized protein - Pseudoalteromonas tunicata D2 - 3 TMS

Putative holin of 196 aas and 2 or 3 TMSs.
Example: Putative holin of Salmonella phage ViI [Proteobacterial virus]
Protein: E1XTJ8 - Putative uncharacterised protein - Salmonella phage ViI - 3 TMS

Putative holin of 121 aas and 2 TMSs.
Example: Putative holin of Pelagibacter phage HTVC011P [Proteobacteria]
Protein: M1HM84 - Uncharacterized protein - Pelagibacter phage HTVC011P - 2 TMS

Protein: WNM70687.2

Gp21 protein of 145 aas and 2-3 TMSs
Example: Gp21 of Cellulophaga phage phi48:2
Protein: R9ZVQ5 - Structural protein - Cellulophaga phage phi48:2 - 2 TMS

Putative holin of 148 aas and 2 TMSs
Example: Putative holin of Pseudoalteromonas haloplanktis
Protein: F3BK87 - Uncharacterized protein - Pseudoalteromonas haloplanktis ANT/505 - 1 TMS

Uncharacterized protein of 149 aas and 2 putative TMSs
Example: UP of Desulfatibacillum alkenivorans
Protein: B8FJJ9 - Uncharacterized protein - Desulfatibacillum alkenivorans (strain AK-01) - 2 TMS

Uncharacterized protein of 168 aas and 2 - 3 TMSs
Example: UP of Teredinibacter turnerae
Protein: K6YJU3 - Uncharacterized protein - Paraglaciecola polaris LMG 21857 - 1 TMS

Uncharaterized protein of 145 aas and 2 TMSs
Example: UP of Vibrio azureus
Protein: U3C598 - Uncharacterized protein - Vibrio azureus NBRC 104587 - 2 TMS

Uncharacterized protein of 132 aas and 2 TMSs
Example: UP of Pseudoalteromonas piscicida
Protein: U1KHG7 - Uncharacterized protein - Pseudoalteromonas piscicida JCM 20779 - 2 TMS

Uncharacterized protein of 87 aas and 2 TMSs
Example: UP of Aliivibrio salmonicida (Vibrio salmonicida)
Protein: B6EI71 - Putative membrane protein - Aliivibrio salmonicida (strain LFI1238) - 2 TMS

Uncharacterized protein of 137 aas and 3 TMSs
Example: UP of Novosphingobium aromaticivorans
Protein: Q2G6K9 - Uncharacterized protein - Novosphingobium aromaticivorans (strain DSM 12444 / F199) - 2 TMS

Uncharacterized protein of 144 aas and 2 - 3 TMSs
Example: UP of Marinobacter nanhaiticus
Protein: N6W2X3 - Uncharacterized protein - Marinobacter nanhaiticus D15-8W - 2 TMS

The entry described above is The Gene Transfer Agent-release Holin (GTA-Hol) Family (TC 1.E.54).